An enzyme

Reaction:
  Broad specificity similar to that of pepsin A. Clots milk by cleavage of a single Ser-Phe105!Met-Ala bond in kappa-chain of casein

This enzyme is chymosin.
EC 3.4.23.4
Class: Hydrolases > Acting on peptide bonds (peptidases) > Aspartic endopeptidases
Also called: rennin (but this should be avoided since it leads to confusion with renin)

Comment:
  Neonatal gastric enzyme with high milk clotting and weak general proteolytic activity, formed from prochymosin. Found among mammals with postnatal uptake of immunoglobulins. In peptidase family A1(pepsin A family)

Orthologs:
  chymosin (CYM, K01378)

History:
  EC 3.4.23.4 created 1961 as EC 3.4.4.3, transferred 1972 to EC 3.4.23.4, modified 1986

References:
  Foltmann B. A review on prorennin and rennin. C R Trav Lab Carlsberg 35:143-231 (1966) PMID:5330666
  Harris TJ et al. Molecular cloning and nucleotide sequence of cDNA coding for calf preprochymosin. Nucleic Acids Res 10:2177-87 (1982) PMID:6283469
  Visser S et al. Peptide substrates for chymosin (rennin). Interaction sites in kappa-casein-related sequences located outside the (103-108)-hexapeptide region that fits into the enzyme's active-site cleft. Biochem J 244:553-8 (1987) PMID:3128264
